# glucose uptake protein
KEGG ortholog K05340
Symbol: glcU

Functional classification:
- KEGG Orthology (KO) > Brite Hierarchies > Protein families: signaling and cellular processes > Transporters
- Transporters > Other transporters > Electrochemical potential-driven transporters

Genes in model organisms:
- Bacillus subtilis subsp. subtilis 168: glcU

Cross-references:
- COG: COG4975
- TC: 2.A.7.5

References:
- Fiegler H et al. Identification of a gene in Staphylococcus xylosus encoding a novel glucose uptake protein. J Bacteriol 181:4929-36 (1999) PMID:10438764
- Castro R et al. Characterization of the individual glucose uptake systems of Lactococcus lactis: mannose-PTS, cellobiose-PTS and the novel GlcU permease. Mol Microbiol 71:795-806 (2009) PMID:19054326
